dimethyl sulfide degradation II (oxidation)

Source: MetaCyc pathway diagram

Processes:
1. dimethyl sulfide + O2 + H+ + NADPH => dimethyl sulfoxide + H2O + NADP+
   catalysed by: dimethylsulfoxide monooxygenase (DsoB, DsoD, DsoE, DsoF, DsoC); Tmm
2. H+ + NADPH + dimethyl sulfoxide + O2 => H2O + NADP+ + dimethyl sulfone
   catalysed by: dimethylsulfoxide monooxygenase (DsoB, DsoD, DsoE, DsoF, DsoC)
3. FMNH2 + O2 + dimethyl sulfone => formaldehyde + H2O + methanesulfinate + FMN + 2 H+
   catalysed by: SfnG
4. O2 + methanesulfinate + FMNH2 => methanesulfonate + H+ + H2O + FMN
5. O2 + FMNH2 + methanesulfonate => 2 H+ + sulfite + FMN + H2O + formaldehyde
   catalysed by: MsuD

Identifier: PWY-6059
